Imazalil: biotransformation pathway (enviPath, EAWAG-SOIL)

In 4 soils treated with imazalil at 0.2mg/kg and incubated under aerobic conditions at 20°C in the dark, CO2 was evolved to a maximum of 3.4-37.9% AR on day 120 (3.2% at 10°C). Since the extraction procedures were probably not exhaustive enough, no reliable assessment can be made on the occurrence of metabolite fractions >5% AR and their maximum levels. Also, reliable DT50 values cannot be determined as it is likely that a significant amount of extractable imazalil was still present in the reported unextractable fraction. Therefore the degradation pathway is not adequately addressed and additional information is necessary.